ManR regulon
Bacillus amyloliquefaciens FZB42, RegPrecise 3

Biological process: Mannose utilization
Effector: ManP, mannose-specific enzyme IIBCA PTS component; HPr, phosphocarrier protein
Regulator family: BglG
Regulator locus tag: RBAM_024210
Regulog: ManR - Bacillales
Regulator type: Transcription factor
Regulation mode: activator
Size: 3 genes in 2 operons
Method: comparative genomics reconstruction; positions are relative to the first gene's start codon

Regulated operons:
- manR. Site: TTTTTCCGGAACCTGCGGTAAAA at -139 (score 7.4). Genes: manR (RBAM_024210): Transcription antiterminator, BglG family / PTS system, mannitol (Cryptic)-specific IIA component( EC:2.7.1.69 ).
- manP-manA. Site: TATTTCCGGAACTTATGGTAAAA at -101 (score 7.7). Genes: manP (RBAM_024200): PTS system, mannose-specific IIB component (EC 2.7.1.69) / PTS system, mannose-specific IIC component (EC 2.7.1.69) / PTS system, mannose-specific IIA component (EC 2.7.1.69); manA (RBAM_024190): Mannose-6-phosphate isomerase (EC 5.3.1.8).
